Organism: Verticillium dahliae (strain VdLs.17 / ATCC MYA-4575 / FGSC 10137) (Verticillium wilt)

Member: E3 ubiquitin-protein ligase BRE1, gene BRE1, UniProt G2XHL4, EC 2.3.2.27
  S-ubiquitinyl-[E2 ubiquitin-conjugating enzyme]-L-cysteine + [acceptor protein]-L-lysine = [E2 ubiquitin-conjugating enzyme]-L-cysteine + N(6)-ubiquitinyl-[acceptor protein]-L-lysine. PMID:37888293
  Location: Nucleus
  Function: E3 ubiquitin-protein ligase that mediates monoubiquitination of histone H2B to form H2BK123ub1. H2BK123ub1 gives a specific tag for epigenetic transcriptional activation and is also a prerequisite for H3K4me and H3K79me formation (PubMed:37888293). In addition, BRE1 exerts a regulatory influence on the development of the penetration peg and the formation of the septin ring (PubMed:37888293).
  Evidence for the pathway: experimental (PMID:37888293)
Member: ERAD-associated E3 ubiquitin-protein ligase HRD1, gene HRD1, UniProt G2X3L2, EC 2.3.2.27
  S-ubiquitinyl-[E2 ubiquitin-conjugating enzyme]-L-cysteine + [acceptor protein]-L-lysine = [E2 ubiquitin-conjugating enzyme]-L-cysteine + N(6)-ubiquitinyl-[acceptor protein]-L-lysine.
  Location: Endoplasmic reticulum membrane; Multi-pass membrane protein
  Evidence for the pathway: by similarity

Pathway: protein ubiquitination (protein modification) in Verticillium dahliae (strain VdLs.17 / ATCC MYA-4575 / FGSC 10137) (Verticillium wilt).
